PurR regulon
Bacillus subtilis 168, DBTBS 4.1

a purine repressor which mediates adenine nucleotide-dependent regulation of pur operon. GAAC-N24-GTTC motif seems necessary for its binding but this motif was not required for its binding to purA

Regulator gene: transcriptional regulator of the purine biosynthesis operon (PurR-pRpp)
Factor type: Purine biosynthesis
Consensus sequence: ANNNCGAA---22-23bp---ANNNTTCGNNNNT
Positions: relative to the transcription start

Repressed targets (15):
- glyA, serine hydroxymethyltransferase: SigA promoter, site AATAAATTCCGAACTTTAAATTAAATTTAAGTTATTAATATTCGTTTTTACCAATAAAAA at -120:-61, Saxild HH, et al. (2001): HM DB RG DP SDM; guaC guaC None Negative 3302981..3303033 None TATATAAGGCGAACATTTCATATATTATACTTTTAAATATTCGTTTTTAGGAG Saxild HH, et al. (2001): HM DB RG; nusB-folD nusB None Negative 2529763..2529815 None CGTGAAATCCGAATAATCATATTAAGGTGTGTGAAAATATTCGGTAATAGGGT Saxild HH, et al. (2001): HM RG DB; pbuG pbuG None Negative 694338..694390 None TGTTTATTACGAACAAAATCCGATTTTGCGCGACTATTGTTCGCTTTTTGTAT Saxild HH, et al. (2001): HM RG DB
- purA, adenylosuccinate synthetase: SigA promoter, site GAATGGAAGCGAACGAATATAGATTTACAATAAATTAATGTTCGGATTTACAAT at -88:-35, Saxild HH & Nygaard P (1991): Enzyme activity measurement; Weng M, et al. (1995): GS; Shin BS, et al. (1997): GS FT; Rappu P, et al. (1999): RG DP DB; Saxild HH, et al. (2001): HM; Rappu P, et al. (2005): RG SDM GS
Operon purEKBCSQLFMNHD
  - purE, N5-carboxyaminoimidazole ribonucleotide mutase: SigA promoter, site AATTGATCTAAAACACGAACATTAGTAGAATGAATTTTTGTATCGTTCGATAATATCGTTGACA at -91:-28, Ebbole DJ & Zalkin H (1987): S1; Ebbole DJ & Zalkin H (1989): RG; Ebbole DJ & Zalkin H (1989): DP RG GS FT; Saxild HH & Nygaard P (1991): Enzyme activity measurement; Weng M, et al. (1995): GS FT DB DP RG; Shin BS, et al. (1997): GS FT SDM; Weng M & Zalkin H (2000): DB RG GS; Saxild HH, et al. (2001): HM RG; Bera AK, et al. (2003): GS DP, ultracentrifugation; Xuan J, et al. (2005): GS SDM RG; Qian J, et al. (2006): Classical genetics; purR-yabJ purR None Negative 54380..54432 None GATTAAATCCGTATGTTAAGTTATATTGATCTTAAAATATTCGGATTTTGGGG Weng M, et al. (1995): GS RG DB; Shin BS, et al. (1997): GS FT; Saxild HH, et al. (2001): HM
Operon pyrRPBCAAABKDFE
  - pyrR, transcriptional attenuator and uracil phosphoribosyltransferase activity: SigA promoter, site GGAGAATATGTCGAATTTGAAGCGCCGCTTCCCGAGGATATGGCAGAATTAATCGAAAACCTCAGA at -110:-45, Shin BS, et al. (1997): GS FT
  - pyrP, uracil permease
  - pyrB, aspartate carbamoyltransferase
  - pyrC, dihydroorotase
  - pyrAA, pyrimidine-specific carbamoyl-phosphate synthetase (small subunit, glutaminase subunit)
  - pyrAB, pyrimidine-specific carbamoyl-phosphate synthetase (large subunit)
  - pyrK, dihydroorotate dehydrogenase (electron transfer subunit)
  - pyrD, dihydroorotate dehydrogenase (catalytic subunit)
  - pyrF, orotidine 5'-phosphate decarboxylase
  - pyrE, orotate phosphoribosyltransferase
Operon xpt-pbuX
  - xpt, xanthine phosphoribosyltransferase: SigA promoter, site CTTGAAATACGAATGATATCTAAAAAAACAAAATTAAAGTTCGGGAATTTTTA at -97:-45, Saxild HH, et al. (2001): HM RG DB; ytiP ytiP None Negative 3068849..3068902 None CAAATAAAACGAATAATATTAATGGTGTTTTGTTAAAACGTTCGTAATTGGAGG Saxild HH, et al. (2001): HM DB RG
  - pbuX, xanthine permease
